Participants:
- N-phenylhydroxylamine: CHEBI:28902; formula C6H7NO, charge 0; SMILES ONc1ccccc1
- NADP(+) [NADP(3−)]: CHEBI:58349; formula C21H25N7O17P3, charge -3; SMILES NC(=O)c1ccc[n+]([C@@H]2O[C@H](COP(=O)([O-])OP(=O)([O-])OC[C@H]3O[C@@H](n4cnc5c(N)ncnc54)[C@H](OP(=O)([O-])[O-])[C@@H]3O)[C@@H](O)[C@H]2O)c1
- nitrosobenzene: CHEBI:27986; formula C6H5NO, charge 0; SMILES O=Nc1ccccc1
- NADPH [NADPH(4−)]: CHEBI:57783; formula C21H26N7O17P3, charge -4; SMILES NC(=O)C1=CN([C@@H]2O[C@H](COP(=O)([O-])OP(=O)([O-])OC[C@H]3O[C@@H](n4cnc5c(N)ncnc54)[C@H](OP(=O)([O-])[O-])[C@@H]3O)[C@@H](O)[C@H]2O)C=CC1
- H(+) [hydron]: CHEBI:15378; formula H, charge 1; SMILES [H+]
Reaction SMILES (left to right): ONC1=CC=CC=C1.NC(=O)C1=CC=C[N+]([C@@H]2O[C@H](COP(=O)([O-])OP(=O)([O-])OC[C@H]3O[C@@H](N4C=NC5=C4N=CN=C5N)[C@H](OP(=O)([O-])[O-])[C@@H]3O)[C@@H](O)[C@H]2O)=C1>>O=NC1=CC=CC=C1.NC(=O)C1=CN([C@@H]2O[C@H](COP(=O)([O-])OP(=O)([O-])OC[C@H]3O[C@@H](N4C=NC5=C4N=CN=C5N)[C@H](OP(=O)([O-])[O-])[C@@H]3O)[C@@H](O)[C@H]2O)C=CC1.[H+]
Status: approved, chemically balanced.

Literature: PMID:7601851, PMID:16517619

These participants make up RHEA:52888: N-phenylhydroxylamine + NADP(+) = nitrosobenzene + NADPH + H(+)
Cross-references: MetaCyc RXN-18437; KEGG R05400
Comment: RHEA:52888 part of RHEA:52884
